Caption: A. Diagram illustrating how amyloid toxicity to axons and myelin (#1 and #2) may lead to axonal spheroid formation (a), myelin paranode/juxtaparanode disruption (b), protein perturbation at the myelin-axon interface (c) and amyloid accumulation at the interface (d). Together, these events may create a vicious cycle of dysregulated myelin-axon crosstalk and degeneration (#3). B. Diagram outlining potential signaling pathways that contribute to myelin-axon disruption, based on findings from myelin-axon interface proteomics and imaging validations
Paper: Myelin-Axon Interface Vulnerability in Alzheimer’s Disease Revealed by Subcellular Proteomics and Imaging of Human and Mouse Brain. Yifei Cai, et al. Nat Neurosci. 2025 Jul;28(7). PMC12395420, F10
Pathway figure: Diagram of myelin-axon disruption in AD
